Mutagens
Homo sapiens, Comparative Toxicogenomics Database, MeSH D009153

Mutagens results in decreased expression of mRNA:
- AHNAK, ALDH2, ALOX5AP, CAST, CCL5, CD33, CD68, CERS6, COMMD10, COMMD2, DERL1, EFHD2, ETFA, TSLIG3A, FOXN2, FTH1, GABARAP, GLIPR2, HDGF, HLA-DRB4, IFNGR2, LDHA, MALAT1, MAN2B1, MARCO, MSH3, MYO1F, NPC2, RAB34, SCARB1, SDCCAG8, SIL1, SLC38A6, SMAP1, SNX29, SQOR, ST14, TBC1D22A, TMBIM4, TMSB4X, TMSB4XP8, TPCN1, TPST1, TRAPPC5, TRIM7, UBE2L3, VPS13B (PMID 22269147)

Mutagens results in increased expression of mRNA:
- ARHGEF15, BICRA, C11orf96, CAND1, EEF1DP4, PALM2AKAP2, PLK2, RASD1, RHO, RPL10AP3, RPL21P131, RPS17P10, SARDH, SLC16A6 (PMID 22269147)
